Kinetic measurements of one enzymatic reaction
Neurospora crassa: chorismate synthase (EC 4.2.3.5), aro-2 (Q12640). Source: Mechanism of chorismate synthase. Role of the two invariant histidine residues in the active site (PMID 14668332).
  forward direction; cofactor Riboflavin-5-phosphate
  forward direction; cofactor Riboflavin-5-phosphate, NADPH; pH 7, 25 °C; concentration(Riboflavin-5-phosphate) 2.5e-05 M, concentration(unknown compound) 5e-07 M, Km(NADPH) 4.3e-05 M, concentration(NADPH) 0 to 0.0004 M
  forward direction; cofactor Riboflavin-5-phosphate, NADPH

Reaction: 5-O-(1-Carboxyvinyl)-3-phosphoshikimate <-> Phosphate + Chorismate (SABIO-RK)